# Ripoptosome
Organism: Mus musculus
Complex Portal accession: CPX-1914

Intracellular complex whose formation can induce either the extrinsic apoptotic signaling pathway or necroptosis. Central components are RIPK1 and CASP8, linked through FADD. Formation induced upon stimulation of membrane-bound receptors (TRAIL, CD95 or TLR3) and dependent on depletion of IAP (inhibitor-of-apoptosis) proteins caused by cytokine stimulation, cellular stress or treatment with IAP antagonists. Can recruit different isoforms of IAPs, such as cFLIPs or cFLIPl. Can induce necroptosis or apoptosis, depending on the composition of heterodimers of CASP8 and cFLIP isoforms: predominance of CASP8-CASP8 homodimers induces apoptosis, predominance of CASP8-cFLIP heterodimers induces necroptosis. RIPK3 seems to be downstream target when the complex induces necroptosis.

Gene Ontology: positive regulation of necroptotic process (GO:0060545); ripoptosome (GO:0097342); positive regulation of extrinsic apoptotic signaling pathway (GO:2001238)

Components:
1. Casp8 (Caspase-8, UniProt O89110)
2. Ripk1 (Receptor-interacting serine/threonine-protein kinase 1, UniProt Q60855)
3. Fadd (FAS-associated death domain protein, UniProt Q61160)

Evidence: biological system reconstruction evidence based on orthology evidence used in manual assertion (ECO:0005544)
References: PMID 22274400